Glycine cleavage system transcriptional activator (gcvA, b2808, UniProt P0A9F6)

Organism: Escherichia coli K-12 MG1655
General function: transcription, DNA-templated
Specific function: Regulatory protein for the glycine cleavage system operon (gcv). Mediates activation of gcv by glycine and repression by purines. GcvA is negatively autoregulated. Binds to three sites upstream of the gcv promoter.

Gene Ontology:
Function: cytoplasm; DNA binding; regulation of transcription, DNA-templated; sequence-specific DNA binding transcription factor activity; transcription, DNA-templated